Candidate Homo sapiens genes, from OCR of the figure and alias matching: ERBB2, EGF, GSK3B, CTNNB1, EGFR, RUNX1

Caption: Signaling pathways related to RUNX1. RUNX1 has been involved in NF-κB pathway. Figure adapted from in reference (), in reference (), in reference () and in reference (). RUNX, runt-related transcription factor.
Paper: RUNX family: Oncogenes or tumor suppressors. Beatriz Andrea Otálora-Otálora, et al. Oncol Rep. 2019 Jul;42(1):3-19. PMC6549079, Figure 3
Pathway figure: Signaling pathways related to RUNX1
